# NEDD9-PIK3CA complex

Organism: Homo sapiens
Source: CORUM
Cell line: HEK293T cells
Purification: two hybrid; coimmunoprecipitation; colocalization
Reference: PMID 18624398

PIK3CA is the second most mutated gene in Gastric Cancer (GC) leading to aberrant PI3K/AKT/mTOR signaling and increased translation, proliferation, and survival. Loss of NEDD9 conferred hypersensitivity to the PI3KA-specific inhibitor BYL719 in PIK3CA-mutant GCs through increased cell-cycle arrest and cell death, respectively (PMID: 37493631).

Subunits (2):
- NEDD9 (neural precursor cell expressed, developmentally down-regulated 9): Enhancer of filamentation 1
- PIK3CA (phosphatidylinositol-4,5-bisphosphate 3-kinase catalytic subunit alpha): Phosphatidylinositol 4,5-bisphosphate 3-kinase catalytic subunit alpha isoform

Functions: phosphatidylinositol 3-kinase catalytic subunit binding; phosphatidylinositol 3-kinase binding; regulation of phosphatidylinositol 3-kinase/protein kinase B signal transduction
Disease: involved in gastric cancer (PMID: 37493631)
Drugs: Copanlisib inhibits the catalytic activity of all four PI3Kisoforms (P110alpha, P110beta, P110delta, and P110gamma), with the highest selectivity for the PI3Kalpha and PI3Kdelta isoforms. These isoforms are commonly found in malignant B cells, namely chronic lymphocytic lymphoma (CLL) and diffuse large B cell lymphoma (DLBCL) (PMID: 33889376). Alpelisib (BYL719) is an orally bioavailable, small-molecule, alpha-specific PI3K inhibitor that selectively inhibits p110alpha approximately 50 times as strongly as other isoforms. The combination of alpelisib with fulvestrant had synergistic antitumor activity (PMID: 31091374).
